Molybdopterin biosynthesis in Listeria innocua serovar 6a (strain ATCC BAA-680 / CLIP 11262)

Class: Cofactor biosynthesis

Member: GTP 3',8-cyclase, gene moaA (lin1039), UniProt Q92CY2, EC 4.1.99.22
  GTP + AH2 + S-adenosyl-L-methionine = (8S)-3',8-cyclo-7,8-dihydroguanosine 5'-triphosphate + 5'-deoxyadenosine + L-methionine + A + H(+) [RHEA:49576]
  Cofactors: [4Fe-4S] cluster
  Function: Catalyzes the cyclization of GTP to (8S)-3',8-cyclo-7,8-dihydroguanosine 5'-triphosphate.
  Evidence for the pathway: by sequence model
Member: Cyclic pyranopterin monophosphate synthase, gene moaC (lin1038), UniProt Q92CY3, EC 4.6.1.17
  (8S)-3',8-cyclo-7,8-dihydroguanosine 5'-triphosphate = cyclic pyranopterin phosphate + diphosphate [RHEA:49580]
  Function: Catalyzes the conversion of (8S)-3',8-cyclo-7,8-dihydroguanosine 5'-triphosphate to cyclic pyranopterin monophosphate (cPMP).
  Evidence for the pathway: by sequence model
